# KMT2D (lysine methyltransferase 2D)

Organism: Homo sapiens
Source: PhosphoSitePlus regulatory sites

Modified sites with a known effect (1):
- S1331 phosphorylation: RGRARLKsTASSIET | function: molecular association, regulation; methylation; activity, inhibited | process: transcription, inhibited; signaling pathway regulation | other binding: DNA (disrupted) | note: regulates H3 K4 me1/2 | PMID 30943409

Protein type: EC 2.1.1.43; METHYLTRANSFERASE; Methyltransferase; Methyltransferase, protein lysine; Nuclear receptor co-regulator; Transcription regulation
UniProt: O14686-3
